3-hydroxyisovalerylcarnitine
Rattus norvegicus, Comparative Toxicogenomics Database, MeSH C098116

Effects on cell and tissue processes:
- [Cisplatin affects carnitine metabolic process] which results in decreased abundance of 3-hydroxyisovalerylcarnitine, in Serum (PMID 39182635)
